Organism: Klebsiella variicola (strain 342) (Klebsiella pneumoniae)

Sub-pathway: XMP from xanthine
Step 1 of 1: Xanthine-guanine phosphoribosyltransferase, gene gpt (KPK_4482), UniProt B5Y1E0, EC 2.4.2.-, 2.4.2.22
  guanine + 5-phospho-alpha-D-ribose 1-diphosphate => GMP + diphosphate [RHEA:25424]
  xanthine + 5-phospho-alpha-D-ribose 1-diphosphate => XMP + diphosphate [RHEA:10800]
  hypoxanthine + 5-phospho-alpha-D-ribose 1-diphosphate => IMP + diphosphate [RHEA:17973]
  Cofactors: Mg(2+)
  Location: Cell inner membrane; Peripheral membrane protein
  Function: Purine salvage pathway enzyme that catalyzes the transfer of the ribosyl-5-phosphate group from 5-phospho-alpha-D-ribose 1-diphosphate (PRPP) to the N9 position of the 6-oxopurines guanine and xanthine to form the corresponding ribonucleotides GMP (guanosine 5'-monophosphate) and XMP (xanthosine 5'-monophosphate), with the release of PPi. To a lesser extent, also acts on hypoxanthine.
  Evidence for the pathway: by sequence model

Pathway: XMP biosynthesis via salvage pathway (purine metabolism) in Klebsiella variicola (strain 342) (Klebsiella pneumoniae).
